MNXR120011: desampylase

Reaction: a [SAMP] C-terminal glycine + a [protein]-L-lysine = an N6-SAMP-[protein]-L-lysine + H2O
Not balanced or not checked.
EC numbers: 3.4.19.15 (desampylase)

The same reaction in each source database:
- MetaCyc RXN-16315: an N6-SAMP-[protein]-L-lysine + H2O => a [protein]-L-lysine + a [SAMP] C-terminal glycine
